Relations of Homo sapiens LINC00570 in Comparative Toxicogenomics Database, through Pathway Commons

LINC00570 is affected by 4,4'-sulfonyldiphenol [PMID 31601247].